MNXR171815: reaction in the MetaNetX namespace

Reaction: N-(acetyl)-sphing-4-enine + 1-hexadecanoyl-2-nonadioyl-sn-glycero-3-phosphocholine = 1-hexadecanoyl-N-(acetyl)-sphing-4-enine + 2-nonadioyl-sn-glycero-3-phosphocholine
Mass and charge balanced.
Compounds:
- N-(acetyl)-sphing-4-enine (MNXM1107513; chebi:46979), C20H39NO3, charge 0, SMILES CCCCCCCCCCCCC/C=C/[C@@H](O)[C@H](CO)NC(C)=O
- 1-hexadecanoyl-2-nonadioyl-sn-glycero-3-phosphocholine (MNXM35365; chebi:78207), C33H63NO10P, charge -1, SMILES CCCCCCCCCCCCCCCC(=O)OC[C@H](COP(=O)([O-])OCC[N+](C)(C)C)OC(=O)CCCCCCCC(=O)[O-]
- 1-hexadecanoyl-N-(acetyl)-sphing-4-enine (MNXM145586; chebi:76077), C36H69NO4, charge 0, SMILES CCCCCCCCCCCCC/C=C/[C@@H](O)[C@H](COC(=O)CCCCCCCCCCCCCCC)NC(C)=O
- 2-nonadioyl-sn-glycero-3-phosphocholine (MNXM478594; chebi:145780), C17H33NO9P, charge -1, SMILES C[N+](C)(C)CCOP(=O)([O-])OC[C@@H](CO)OC(=O)CCCCCCCC(=O)[O-]

The same reaction in each source database:
- Rhea 62472: 1-hexadecanoyl-2-nonadioyl-sn-glycero-3-phosphocholine + N-(acetyl)-sphing-4-enine = 2-nonadioyl-sn-glycero-3-phosphocholine + 1-hexadecanoyl-N-(acetyl)-sphing-4-enine
